Possible Homo sapiens genes, matched automatically to the figure's text: CLK1, IL6, WWC2, EGFR, ERBB2, SMO, SUFU, OSM, TRAF6, SMAD2, MST1, JAK1, ID1, LATS2, LATS1, STAT3, TEAD1, TEAD4, TEAD2, TEAD3, FGFR1, TF

Caption: Major signaling pathways implicated in CCA pathogenesis. The Hippo pathway (WWC2–MST1/2–LATS1/2–YAP/TAZ) modulates proliferation and chemoresistance via TEAD- and FGFR-mediated transcription. TGF-β signaling activates SMAD2/3–SMAD4 and non-canonical p38/JNK branches to regulate transcriptional programs. ERBB2, MET, and EGFR drive RAS–RAF–MEK–ERK and PI3K–AKT–mTOR pathways, promoting growth and survival. Wnt signaling inhibits GSK3β, leading to β-catenin activation of TCF/LEF target genes. Notch activation produces Notch intracellular domain (Notch-IC), which regulates nuclear transcription. Interleukin-6/JAK1–STAT3 signaling links inflammation to oncogenic transcription, while Hedgehog/SMO–GLI promotes GLI-dependent gene expression. Crosstalk among these cascades supports tumor progression and therapy resistance
Paper: Molecular mechanisms and genetic features of cholangiocarcinoma: implications for targeted therapeutic strategies. Xiao Lu, et al. Precis Clin Med. 2025 Sep;8(3). PMC12448423, F4
Pathway figure: Major signaling pathways implicated in CCA pathogenesis
